Pathway figure: Simplified schematic illustration of pathways for Wnt/Beta-catenin, ERK/MAPK and PI3K/Akt and PGE2-metabolism
Paper: Possible predisposition for colorectal carcinogenesis due to altered gene expressions in normal appearing mucosa from patients with colorectal neoplasia. Christian Hunnicke Petersen, et al. BMC Cancer. 2019;19:643. PMC6599319, F1
Automatic matches of the figure's words to Homo sapiens gene names (unchecked): APC, GSK3B, PDK1, C2, PTGES, MT-CO1

Caption: Simplified schematic illustration of pathways for Wnt/β-catenin, ERK/MAPK and PI3K/Akt and PGE2-metabolism. A) Canonical Wnt/β-catenin signaling. The engagement of the Wnt receptor, Frizzled, leads to the inhibition of the β-catenin destruction complex, composed of APC, axin and GSK3β. β-catenin thereby avoids ubiquitination and subsequent degradation, thus allowing it to translocate to the nucleus to activate an array of regulatory genes. B) The RAS/RAF/MEK/ERK MAPK pathway. Stimulation of the receptor tyrosine kinase (RTK) or G-protein coupled receptors (GPCRs) leads to sequential activation of RAS, RAF, MEK, and ERK causing modification of substrates promoting cell survival and proliferation. C) In the PI3K/Akt pathway, activation of the RTK or GPCRs leads to sequential modification of phosphatidyl inositol residues of the phospholipid bilayer. In this process, PI3K generates PIP3. PIP3 in association with PDK1 activates Akt. Akt then modulates the activity of downstream substrates including mTOR, thus promoting proliferation and cell survival. D) PGE2-metabolism. PGE2-synthesis begins with catalytic hydrolysis of membrane phospholipids by cytoplasmic phospholipase A2 (cPLA2), thus releasing arachidonic acid (AA). By the action of the COX-1 and COX-2, AA is converted to prostaglandin H2 (PGH2). PGH2 is then converted to PGE2 by prostaglandin E synthase (PTGES). The main exporter of PGE2 is thought to be multi-drug resistance related polypeptide 4 (MRP4). Removal of PGE2 from the extracellular compartment around target cells occurs by diffusion to the blood stream and subsequent uptake and degradation in lung, liver or kidney endothelial cells or by import to colonic epithelial cells through the prostaglandin transporter (PGT) and subsequent degradation by 15-prostaglandin dehydrogenase (15-PGDH). Through autocrine and paracrine signaling, extracellular PGE2 stimulates the prostaglandin receptors EP1–4. The EPs are GPCRs with EP1 being Gαq-coupled while EP2 and EP4 are Gαs-coupled. EP3 is capable of coupling with different G-proteins including Gαi, Gαs and Gαq
